Curated chemical-gene interactions, Comparative Toxicogenomics Database (part 7 of 14)
Organism: Mus musculus

- [licarin A affects the susceptibility to [INS protein co-treated with the compound co-treated with Dexamethasone]] which results in increased expression of TBX1 mRNA (PMID 29288687)
- [licarin A affects the susceptibility to [INS protein co-treated with the compound co-treated with Dexamethasone]] which results in increased expression of TFAM mRNA (PMID 29288687)
- [licarin A affects the susceptibility to [INS protein co-treated with the compound co-treated with Dexamethasone]] which results in increased expression of TNFRSF9 mRNA (PMID 29288687)
- [licarin A affects the susceptibility to [INS protein co-treated with the compound co-treated with Dexamethasone]] which results in increased expression of UCP1 mRNA (PMID 29288687)
- [licarin A affects the susceptibility to [INS protein co-treated with the compound co-treated with Dexamethasone]] which results in increased expression of UCP1 protein (PMID 29288687)
- N-(2-(4-bromocinnamylamino)ethyl)-5-isoquinolinesulfonamide affects the susceptibility to [INS protein co-treated with the compound co-treated with Dexamethasone] (PMID 29288687)
- [N-(2-(4-bromocinnamylamino)ethyl)-5-isoquinolinesulfonamide affects the susceptibility to [INS protein co-treated with the compound co-treated with Dexamethasone]] which results in decreased expression of PLIN2 protein (PMID 29288687)
- N-(2-(4-bromocinnamylamino)ethyl)-5-isoquinolinesulfonamide inhibits the reaction [[licarin A affects the susceptibility to [INS protein co-treated with the compound co-treated with Dexamethasone]] which results in increased expression of LIPE protein] (PMID 29288687)
- N-(2-(4-bromocinnamylamino)ethyl)-5-isoquinolinesulfonamide inhibits the reaction [[licarin A affects the susceptibility to [INS protein co-treated with the compound co-treated with Dexamethasone]] which results in increased expression of LIPE protein modified form] (PMID 29288687)
- N-(2-(4-bromocinnamylamino)ethyl)-5-isoquinolinesulfonamide inhibits the reaction [[licarin A affects the susceptibility to [INS protein co-treated with the compound co-treated with Dexamethasone]] which results in increased expression of PLIN1 protein] (PMID 29288687)
- N-(2-(4-bromocinnamylamino)ethyl)-5-isoquinolinesulfonamide inhibits the reaction [[licarin A affects the susceptibility to [INS protein co-treated with the compound co-treated with Dexamethasone]] which results in increased expression of PNPLA2 protein] (PMID 29288687)
- N-(2-(4-bromocinnamylamino)ethyl)-5-isoquinolinesulfonamide inhibits the reaction [[licarin A affects the susceptibility to [INS protein co-treated with the compound co-treated with Dexamethasone]] which results in increased expression of PPARGC1A protein] (PMID 29288687)
- N-(2-(4-bromocinnamylamino)ethyl)-5-isoquinolinesulfonamide inhibits the reaction [[licarin A affects the susceptibility to [INS protein co-treated with the compound co-treated with Dexamethasone]] which results in increased expression of UCP1 protein] (PMID 29288687)
- nuciferine inhibits the reaction [[Dexamethasone co-treated with the compound co-treated with INS protein] results in decreased phosphorylation of PRKAA1 protein] (PMID 26164185)
- nuciferine inhibits the reaction [[Dexamethasone co-treated with the compound co-treated with INS protein] results in decreased phosphorylation of PRKAA2 protein] (PMID 26164185)
- pentagalloylglucose inhibits the reaction [[the compound co-treated with Dexamethasone co-treated with INS protein] results in increased expression of PPARG mRNA] (PMID 30721698)
- pentagalloylglucose inhibits the reaction [[the compound co-treated with Dexamethasone co-treated with INS protein] results in increased expression of PPARG protein] (PMID 30721698)
- pentagalloylglucose inhibits the reaction [[the compound co-treated with Dexamethasone co-treated with INS protein] results in increased expression of SCD1 mRNA] (PMID 30721698)
- pentagalloylglucose inhibits the reaction [[the compound co-treated with Dexamethasone co-treated with INS protein] results in increased expression of SCD1 protein] (PMID 30721698)
- pentagalloylglucose inhibits the reaction [[the compound co-treated with Dexamethasone co-treated with INS protein] results in increased expression of SREBF1 mRNA] (PMID 30721698)
- pentagalloylglucose inhibits the reaction [[the compound co-treated with Dexamethasone co-treated with INS protein] results in increased expression of SREBF1 protein] (PMID 30721698)
- pentagalloylglucose inhibits the reaction [[the compound co-treated with Dexamethasone co-treated with INS protein] results in increased phosphorylation of MAPK1 protein] (PMID 30721698)
- pentagalloylglucose inhibits the reaction [[the compound co-treated with Dexamethasone co-treated with INS protein] results in increased phosphorylation of MAPK3 protein] (PMID 30721698)
- pentagalloylglucose inhibits the reaction [[the compound co-treated with Dexamethasone co-treated with INS protein] results in increased phosphorylation of MAPK8 protein] (PMID 30721698)
- pentagalloylglucose inhibits the reaction [[the compound co-treated with Dexamethasone co-treated with INS protein] results in increased phosphorylation of MAPK9 protein] (PMID 30721698)
- PRKACA protein affects the susceptibility to [INS protein co-treated with the compound co-treated with Dexamethasone] (PMID 29288687)
- [PRKACA protein affects the susceptibility to [INS protein co-treated with the compound co-treated with Dexamethasone]] which results in increased expression of LIPE protein modified form (PMID 29288687)
- [PRKACA protein affects the susceptibility to [INS protein co-treated with the compound co-treated with Dexamethasone]] which results in increased expression of PLIN1 mRNA (PMID 29288687)
- [PRKACA protein affects the susceptibility to [INS protein co-treated with the compound co-treated with Dexamethasone]] which results in increased expression of PLIN1 protein (PMID 29288687)
- [PRKACA protein affects the susceptibility to [INS protein co-treated with the compound co-treated with Dexamethasone]] which results in increased expression of PLIN2 mRNA (PMID 29288687)
- [PRKACA protein affects the susceptibility to [INS protein co-treated with the compound co-treated with Dexamethasone]] which results in increased expression of PNPLA2 mRNA (PMID 29288687)
- [PRKACA protein affects the susceptibility to [INS protein co-treated with the compound co-treated with Dexamethasone]] which results in increased expression of PNPLA2 protein (PMID 29288687)
- [PRKACA protein affects the susceptibility to [INS protein co-treated with the compound co-treated with Dexamethasone]] which results in increased expression of PPARGC1A mRNA (PMID 29288687)
- [PRKACA protein affects the susceptibility to [INS protein co-treated with the compound co-treated with Dexamethasone]] which results in increased expression of UCP1 mRNA (PMID 29288687)
- PRKACA protein promotes the reaction [licarin A affects the susceptibility to [INS protein co-treated with the compound co-treated with Dexamethasone]] (PMID 29288687)
- PRKACA protein promotes the reaction [[licarin A affects the susceptibility to [INS protein co-treated with the compound co-treated with Dexamethasone]] which results in increased expression of LIPE protein modified form] (PMID 29288687)
- PRKACA protein promotes the reaction [[licarin A affects the susceptibility to [INS protein co-treated with the compound co-treated with Dexamethasone]] which results in increased expression of PLIN1 protein] (PMID 29288687)
- PRKACA protein promotes the reaction [[licarin A affects the susceptibility to [INS protein co-treated with the compound co-treated with Dexamethasone]] which results in increased expression of PNPLA2 protein] (PMID 29288687)
- PRKACA protein promotes the reaction [[licarin A affects the susceptibility to [INS protein co-treated with the compound co-treated with Dexamethasone]] which results in increased expression of PPARGC1A mRNA] (PMID 29288687)
- PRKACA protein promotes the reaction [[licarin A affects the susceptibility to [INS protein co-treated with the compound co-treated with Dexamethasone]] which results in increased expression of PPARGC1A protein] (PMID 29288687)
- PRKACA protein promotes the reaction [[licarin A affects the susceptibility to [INS protein co-treated with the compound co-treated with Dexamethasone]] which results in increased expression of PRDM16 mRNA] (PMID 29288687)
- PRKACA protein promotes the reaction [[licarin A affects the susceptibility to [INS protein co-treated with the compound co-treated with Dexamethasone]] which results in increased expression of PRDM16 protein] (PMID 29288687)
- PRKACA protein promotes the reaction [[licarin A affects the susceptibility to [INS protein co-treated with the compound co-treated with Dexamethasone]] which results in increased expression of UCP1 mRNA] (PMID 29288687)
- PRKACA protein promotes the reaction [[licarin A affects the susceptibility to [INS protein co-treated with the compound co-treated with Dexamethasone]] which results in increased expression of UCP1 protein] (PMID 29288687)
- pronuciferine inhibits the reaction [[Dexamethasone co-treated with the compound co-treated with INS protein] results in decreased phosphorylation of PRKAA1 protein] (PMID 26164185)
- pronuciferine inhibits the reaction [[Dexamethasone co-treated with the compound co-treated with INS protein] results in decreased phosphorylation of PRKAA2 protein] (PMID 26164185)
- Rifampin inhibits the reaction [[INS protein co-treated with Dexamethasone co-treated with the compound co-treated with Rosiglitazone co-treated with Indomethacin] results in increased expression of PPARG mRNA] (PMID 33412187)
- Rifampin inhibits the reaction [[INS protein co-treated with Dexamethasone co-treated with the compound co-treated with Rosiglitazone co-treated with Indomethacin] results in increased expression of PPARG mRNA alternative form] (PMID 33412187)
- Rifampin inhibits the reaction [[INS protein co-treated with Dexamethasone co-treated with the compound co-treated with Rosiglitazone co-treated with Indomethacin] results in increased expression of PPARG protein] (PMID 33412187)
- Rosiglitazone affects the susceptibility to [INS protein co-treated with the compound co-treated with Dexamethasone] (PMID 29288687)
- [Rosiglitazone affects the susceptibility to [INS protein co-treated with the compound co-treated with Dexamethasone]] which results in decreased expression of LEP mRNA (PMID 29288687)
- [Rosiglitazone affects the susceptibility to [INS protein co-treated with the compound co-treated with Dexamethasone]] which results in decreased expression of PLIN1 mRNA (PMID 29288687)
- [Rosiglitazone affects the susceptibility to [INS protein co-treated with the compound co-treated with Dexamethasone]] which results in decreased expression of SERPINA3K mRNA (PMID 29288687)
- [Rosiglitazone affects the susceptibility to [INS protein co-treated with the compound co-treated with Dexamethasone]] which results in decreased expression of SLC7A10 mRNA (PMID 29288687)
- [Rosiglitazone affects the susceptibility to [INS protein co-treated with the compound co-treated with Dexamethasone]] which results in decreased expression of TCF21 mRNA (PMID 29288687)
- [Rosiglitazone affects the susceptibility to [INS protein co-treated with the compound co-treated with Dexamethasone]] which results in increased expression of NRF1 mRNA (PMID 29288687)
- [Rosiglitazone affects the susceptibility to [INS protein co-treated with the compound co-treated with Dexamethasone]] which results in increased expression of PPARGC1A mRNA (PMID 29288687)
- [Rosiglitazone affects the susceptibility to [INS protein co-treated with the compound co-treated with Dexamethasone]] which results in increased expression of PPARGC1A protein (PMID 29288687)
- [Rosiglitazone affects the susceptibility to [INS protein co-treated with the compound co-treated with Dexamethasone]] which results in increased expression of PPARG mRNA (PMID 29288687)
- [Rosiglitazone affects the susceptibility to [INS protein co-treated with the compound co-treated with Dexamethasone]] which results in increased expression of PPARG protein (PMID 29288687)
- [Rosiglitazone affects the susceptibility to [INS protein co-treated with the compound co-treated with Dexamethasone]] which results in increased expression of PRDM16 mRNA (PMID 29288687)
- [Rosiglitazone affects the susceptibility to [INS protein co-treated with the compound co-treated with Dexamethasone]] which results in increased expression of PRDM16 protein (PMID 29288687)
- [Rosiglitazone affects the susceptibility to [INS protein co-treated with the compound co-treated with Dexamethasone]] which results in increased expression of SIRT1 protein (PMID 29288687)
- [Rosiglitazone affects the susceptibility to [INS protein co-treated with the compound co-treated with Dexamethasone]] which results in increased expression of TFAM mRNA (PMID 29288687)
- [Rosiglitazone affects the susceptibility to [INS protein co-treated with the compound co-treated with Dexamethasone]] which results in increased expression of UCP1 mRNA (PMID 29288687)
- [Rosiglitazone affects the susceptibility to [INS protein co-treated with the compound co-treated with Dexamethasone]] which results in increased expression of UCP1 protein (PMID 29288687)
- [Rosiglitazone co-treated with the compound co-treated with INS protein] results in increased expression of LPL mRNA (PMID 27273607)
- [Rosiglitazone co-treated with the compound co-treated with INS protein] results in increased expression of LPL protein (PMID 27273607)
- Rosiglitazone inhibits the reaction [[Dexamethasone co-treated with the compound co-treated with INS protein] results in decreased phosphorylation of PRKAA1 protein] (PMID 26164185)
- Rosiglitazone inhibits the reaction [[Dexamethasone co-treated with the compound co-treated with INS protein] results in decreased phosphorylation of PRKAA2 protein] (PMID 26164185)
- Rosiglitazone promotes the reaction [[INS protein co-treated with Dexamethasone co-treated with the compound] results in increased abundance of Triglycerides] (PMID 28595985)
- Rosiglitazone promotes the reaction [[INS protein co-treated with Dexamethasone co-treated with the compound] results in increased expression of PPARG mRNA] (PMID 28595985, 30611848)
- sodium pentaborate inhibits the reaction [[Dexamethasone co-treated with the compound co-treated with INS protein] results in increased expression of KLF5 mRNA] (PMID 28285642)
- sodium pentaborate inhibits the reaction [[Dexamethasone co-treated with the compound co-treated with INS protein] results in increased expression of LEP mRNA] (PMID 28285642)
- sodium pentaborate inhibits the reaction [[Dexamethasone co-treated with the compound co-treated with INS protein] results in increased expression of LIPE mRNA] (PMID 28285642)
- sodium pentaborate inhibits the reaction [[Dexamethasone co-treated with the compound co-treated with INS protein] results in increased expression of PPARG mRNA] (PMID 28285642)
- sodium pentaborate inhibits the reaction [[Dexamethasone co-treated with the compound co-treated with INS protein] results in increased expression of PPARG protein] (PMID 28285642)
- sodium pentaborate inhibits the reaction [[Dexamethasone co-treated with the compound co-treated with INS protein] results in increased expression of SLC2A4 mRNA] (PMID 28285642)
- sodium pentaborate inhibits the reaction [[Dexamethasone co-treated with the compound co-treated with INS protein] results in increased expression of SLC2A4 protein] (PMID 28285642)
- sodium pentaborate inhibits the reaction [[Dexamethasone co-treated with the compound co-treated with INS protein] results in increased expression of SREBF1 mRNA] (PMID 28285642)
- sodium pentaborate inhibits the reaction [[Dexamethasone co-treated with the compound co-treated with INS protein] results in increased expression of TNFRSF1A protein] (PMID 28285642)
- sodium pentaborate inhibits the reaction [[Dexamethasone co-treated with the compound co-treated with INS protein] results in increased phosphorylation of MAPK1 protein] (PMID 28285642)
- sodium pentaborate inhibits the reaction [[Dexamethasone co-treated with the compound co-treated with INS protein] results in increased phosphorylation of MAPK3 protein] (PMID 28285642)
- T 0070907 inhibits the reaction [[[INS protein co-treated with the compound co-treated with Dexamethasone] co-treated with bisphenol A] results in increased activity of PPARG protein] (PMID 26944108)
- tributyltin promotes the reaction [[INS protein co-treated with Dexamethasone co-treated with the compound] results in increased abundance of Triglycerides] (PMID 22197818)
- tributyltin promotes the reaction [[INS protein co-treated with Dexamethasone co-treated with the compound] results in increased expression of LPL mRNA] (PMID 22197818)
- tributyltin promotes the reaction [[INS protein co-treated with Dexamethasone co-treated with the compound] results in increased expression of PPARG mRNA alternative form] (PMID 22197818)
- [14-deoxy-11,12-didehydroandrographolide co-treated with the compound co-treated with Dexamethasone co-treated with INS1 protein] results in increased phosphorylation of RPTOR protein (PMID 30248417)
- 14-deoxy-11,12-didehydroandrographolide inhibits the reaction [[the compound co-treated with Dexamethasone co-treated with INS1 protein] results in increased expression of PPARG mRNA] (PMID 30248417)
- 14-deoxy-11,12-didehydroandrographolide inhibits the reaction [[the compound co-treated with Dexamethasone co-treated with INS1 protein] results in increased expression of PPARG protein] (PMID 30248417)
- 14-deoxy-11,12-didehydroandrographolide inhibits the reaction [[the compound co-treated with Dexamethasone co-treated with INS1 protein] results in increased expression of SCD1 mRNA] (PMID 30248417)
- 14-deoxy-11,12-didehydroandrographolide inhibits the reaction [[the compound co-treated with Dexamethasone co-treated with INS1 protein] results in increased expression of SCD1 protein] (PMID 30248417)
- 14-deoxy-11,12-didehydroandrographolide inhibits the reaction [[the compound co-treated with Dexamethasone co-treated with INS1 protein] results in increased expression of SREBF1 mRNA] (PMID 30248417)
- 14-deoxy-11,12-didehydroandrographolide inhibits the reaction [[the compound co-treated with Dexamethasone co-treated with INS1 protein] results in increased expression of SREBF1 protein] (PMID 30248417)
- 14-deoxy-11,12-didehydroandrographolide inhibits the reaction [[the compound co-treated with Dexamethasone co-treated with INS1 protein] results in increased phosphorylation of MAPK1 protein] (PMID 30248417)
- 14-deoxy-11,12-didehydroandrographolide inhibits the reaction [[the compound co-treated with Dexamethasone co-treated with INS1 protein] results in increased phosphorylation of MAPK3 protein] (PMID 30248417)
- 14-deoxy-11,12-didehydroandrographolide inhibits the reaction [[the compound co-treated with Dexamethasone co-treated with INS1 protein] results in increased phosphorylation of PRKACA protein] (PMID 30248417)
- 14-deoxy-11,12-didehydroandrographolide inhibits the reaction [[the compound co-treated with Dexamethasone co-treated with INS1 protein] results in increased phosphorylation of RPS6KB1 protein] (PMID 30248417)
- [15-deoxy-delta(12,14)-prostaglandin J2 co-treated with Dexamethasone co-treated with the compound co-treated with INS1 protein] results in increased expression of PLIN1 mRNA (PMID 34323617)
- [15-deoxy-delta(12,14)-prostaglandin J2 co-treated with Dexamethasone co-treated with the compound co-treated with INS1 protein] results in increased expression of PPARA mRNA (PMID 34323617)
- [the compound co-treated with 3,3'-dimethylbisphenol A co-treated with INS1 protein] results in increased expression of LPL mRNA (PMID 39842701)
- [the compound co-treated with 3,3'-dimethylbisphenol A co-treated with INS1 protein] results in increased expression of PLIN1 mRNA (PMID 39842701)
- [the compound co-treated with 3,3'-dimethylbisphenol A co-treated with INS1 protein] results in increased expression of PPARG mRNA (PMID 39842701)
- [the compound co-treated with 4,4'-dichlorodiphenyl sulfone co-treated with INS1 protein] results in increased expression of LPL mRNA (PMID 39842701)
- [the compound co-treated with 4,4'-dichlorodiphenyl sulfone co-treated with INS1 protein] results in increased expression of PLIN1 mRNA (PMID 39842701)
- [the compound co-treated with 4,4'-dichlorodiphenyl sulfone co-treated with INS1 protein] results in increased expression of PPARG mRNA (PMID 39842701)
- [the compound co-treated with 4-hydroxyphenyl 4-isopropoxyphenylsulfone co-treated with INS1 protein] results in decreased expression of LPL mRNA (PMID 39842701)
- [the compound co-treated with 4-hydroxyphenyl 4-isopropoxyphenylsulfone co-treated with INS1 protein] results in decreased expression of PLIN1 mRNA (PMID 39842701)
- [the compound co-treated with 4-hydroxyphenyl 4-isopropoxyphenylsulfone co-treated with INS1 protein] results in decreased expression of PPARG mRNA (PMID 39842701)
- [the compound co-treated with bisphenol A co-treated with INS1 protein] results in increased expression of PLIN1 mRNA (PMID 39842701)
- [the compound co-treated with bisphenol A co-treated with INS1 protein] results in increased expression of PPARG mRNA (PMID 39842701)
- [the compound co-treated with bisphenol B co-treated with INS1 protein] results in increased expression of LPL mRNA (PMID 39842701)
- [the compound co-treated with bisphenol B co-treated with INS1 protein] results in increased expression of PLIN1 mRNA (PMID 39842701)
- [the compound co-treated with Dexamethasone co-treated with INS1 protein] results in decreased expression of KLF2 mRNA (PMID 25559859)
- [the compound co-treated with Dexamethasone co-treated with INS1 protein] results in increased expression of KLF4 mRNA (PMID 25559859)
- [the compound co-treated with Dexamethasone co-treated with INS1 protein] results in increased expression of KLF5 mRNA (PMID 25559859)
- [the compound co-treated with Dexamethasone co-treated with INS1 protein] results in increased expression of LPIN1 mRNA (PMID 23428407)
- [the compound co-treated with Dexamethasone co-treated with INS1 protein] results in increased expression of LPIN1 protein (PMID 25559859)
- [the compound co-treated with Dexamethasone co-treated with INS1 protein] results in increased expression of LPL mRNA (PMID 30409764, 39842701)
- [the compound co-treated with Dexamethasone co-treated with INS1 protein] results in increased expression of MDH2 mRNA (PMID 23428407)
- [the compound co-treated with Dexamethasone co-treated with INS1 protein] results in increased expression of NR1H3 mRNA (PMID 23428407)
- [the compound co-treated with Dexamethasone co-treated with INS1 protein] results in increased expression of OGDH mRNA (PMID 23428407)
- [the compound co-treated with Dexamethasone co-treated with INS1 protein] results in increased expression of PCK1 mRNA (PMID 23428407)
- [the compound co-treated with Dexamethasone co-treated with INS1 protein] results in increased expression of PCX mRNA (PMID 23428407)
- [the compound co-treated with Dexamethasone co-treated with INS1 protein] results in increased expression of PDHB mRNA (PMID 23428407)
- [the compound co-treated with Dexamethasone co-treated with INS1 protein] results in increased expression of PLIN1 mRNA (PMID 23428407, 39842701)
- [the compound co-treated with Dexamethasone co-treated with INS1 protein] results in increased expression of PPARG mRNA (PMID 23503329, 30248417, 30409764)
- [the compound co-treated with Dexamethasone co-treated with INS1 protein] results in increased expression of PPARG protein (PMID 25559859, 27475717, 30248417)
- [the compound co-treated with Dexamethasone co-treated with INS1 protein] results in increased expression of RARRES2 mRNA (PMID 23428407)
- [the compound co-treated with Dexamethasone co-treated with INS1 protein] results in increased expression of RETN mRNA (PMID 23428407)
- [the compound co-treated with Dexamethasone co-treated with INS1 protein] results in increased expression of RXRG mRNA (PMID 23428407)
- [the compound co-treated with Dexamethasone co-treated with INS1 protein] results in increased expression of SCD1 mRNA (PMID 23428407, 27475717, 30248417)
- [the compound co-treated with Dexamethasone co-treated with INS1 protein] results in increased expression of SCD1 protein (PMID 27475717, 30248417)
- [the compound co-treated with Dexamethasone co-treated with INS1 protein] results in increased expression of SCD2 mRNA (PMID 23428407)
- [the compound co-treated with Dexamethasone co-treated with INS1 protein] results in increased expression of SCD3 mRNA (PMID 23428407)
- [the compound co-treated with Dexamethasone co-treated with INS1 protein] results in increased expression of SCP2 mRNA (PMID 23428407)
- [the compound co-treated with Dexamethasone co-treated with INS1 protein] results in increased expression of SORBS1 mRNA (PMID 23428407)
- [the compound co-treated with Dexamethasone co-treated with INS1 protein] results in increased expression of SREBF1 mRNA (PMID 30248417)
- [the compound co-treated with Dexamethasone co-treated with INS1 protein] results in increased expression of SREBF1 protein (PMID 30248417, 30409764)
- [the compound co-treated with Dexamethasone co-treated with INS1 protein] results in increased expression of SUCLG1 mRNA (PMID 23428407)
- [the compound co-treated with Dexamethasone co-treated with INS1 protein] results in increased expression of TFAP2A mRNA (PMID 30409764)
- [the compound co-treated with Dexamethasone co-treated with INS1 protein] results in increased expression of UCP2 mRNA (PMID 23428407)
- [the compound co-treated with Dexamethasone co-treated with INS1 protein] results in increased phosphorylation of MAPK1 protein (PMID 25559859, 27475717, 30248417)
- [the compound co-treated with Dexamethasone co-treated with INS1 protein] results in increased phosphorylation of MAPK3 protein (PMID 25559859, 27475717, 30248417)
- [the compound co-treated with Dexamethasone co-treated with INS1 protein] results in increased phosphorylation of PRKACA protein (PMID 30248417)
- [the compound co-treated with Dexamethasone co-treated with INS1 protein] results in increased phosphorylation of RB1 protein (PMID 25559859)
- [the compound co-treated with Dexamethasone co-treated with INS1 protein] results in increased phosphorylation of RPS6KB1 protein (PMID 30248417)
- [the compound co-treated with Rosiglitazone co-treated with INS1 protein] results in increased expression of LPL mRNA (PMID 39842701)
- [the compound co-treated with Rosiglitazone co-treated with INS1 protein] results in increased expression of PLIN1 mRNA (PMID 39842701)
- [the compound co-treated with Rosiglitazone co-treated with INS1 protein] results in increased expression of PPARG mRNA (PMID 39842701)
- 2,2',3',4,4',5-hexachlorobiphenyl inhibits the reaction [[Dexamethasone co-treated with INS1 protein co-treated with the compound] results in increased cleavage of PARP1 protein] (PMID 29704545)
- 2,2',3',4,4',5-hexachlorobiphenyl promotes the reaction [[Dexamethasone co-treated with INS1 protein co-treated with the compound] results in increased expression of PPARG protein] (PMID 29704545)
- 2-chloro-5-nitrobenzanilide inhibits the reaction [[Dexamethasone co-treated with INS1 protein co-treated with the compound co-treated with perfluorooctanoic acid] results in increased expression of LPL mRNA] (PMID 29094436)
- 2-chloro-5-nitrobenzanilide inhibits the reaction [[Dexamethasone co-treated with INS1 protein co-treated with the compound co-treated with perfluorooctanoic acid] results in increased expression of PPARG mRNA] (PMID 29094436)
- 2-chloro-5-nitrobenzanilide inhibits the reaction [[Dexamethasone co-treated with INS1 protein co-treated with the compound co-treated with perfluorooctanoic acid] results in increased expression of PPARG protein] (PMID 29094436)
- [2-ethylhexyldiphenylphosphate co-treated with Dexamethasone co-treated with the compound co-treated with INS1 protein] results in decreased expression of MIR155 mRNA (PMID 36764644)
- [2-ethylhexyldiphenylphosphate co-treated with Dexamethasone co-treated with the compound co-treated with INS1 protein] results in decreased expression of MIR335 mRNA (PMID 36764644)
- [2-ethylhexyldiphenylphosphate co-treated with Dexamethasone co-treated with the compound co-treated with INS1 protein] results in increased expression of LPL mRNA (PMID 36764644)

Compound: 1-Methyl-3-isobutylxanthine (MeSH D015056)
